One subsystem of OptFlux repository model iCyj826, a genome-scale metabolic model of an organism that the file does not name: 6 reactions and 7 genes.
The model file names no subsystems; reactions are grouped by the subsystem or pathway that their identifiers have in BiGG, VMH, KEGG or MetaCyc, so a group may be only a fragment of its pathway.

reaction | equation | compartment | EC | gene rule | PMID
ATP:alpha-D-glucose-1-phosphate adenyltransferase | H+ + ATP + Glucose-1-phosphate → PPi + ADPglucose | cytosol | 2.7.7.27 | Cyan7822_2049 | -
alpha-D-Glucoside glucohydrolase | H2O + Maltose → 2 D-Glucose | cytosol | 3.2.1.20 | (Cyan7822_0581) and (Cyan7822_0588) | -
Amylomaltase (maltotriose) | Maltose + Amylotriose ⇌ D-Glucose + Maltotetraose | cytosol | 2.4.1.25 | Cyan7822_1182 or Cyan7822_5145 | -
Amylomaltase (maltotetraose) | Maltose + Maltotetraose ⇌ D-Glucose + Maltopentaose | cytosol | 2.4.1.25 | Cyan7822_1182 or Cyan7822_5145 | -
Amylomaltase (maltopentaose) | Maltose + Maltopentaose ⇌ D-Glucose + Maltohexaose | cytosol | 2.4.1.25 | Cyan7822_1182 or Cyan7822_5145 | -
beta-D-Glucose 1-phosphate 1,6-phosphomutase | beta-D-Glucose 1-phosphate ⇌ beta-D-Glucose 6-phosphate | cytosol | 5.4.2.6 | Cyan7822_1858 or Cyan7822_3596 | -

Subsystem: Starch and sucrose metabolism